Curated chemical-gene interactions, Comparative Toxicogenomics Database
Organism: organism not stated

Interactions in context:
- CYP1A1 protein affects the metabolism of the compound (PMID 8202956)

Compound: 1,3-dinitropyrene (MeSH C037413)
